Text mining of the figure suggests these Homo sapiens genes: AR, SPR, TH, DHFR, PAH

Caption: The biosynthesis and metabolic pathway of BH4. BH4 is a cofactor of PAH, TH and TPH and participates in the synthesis of neurotransmitters. GTPCH I, GTP cyclohydrolase; PTPS, PTP synthase; SR, sepiapterin reductase; CR, carbonyl reductase; AR, aldose reductase; DHFR, dihydrofolate reductase; PCD, pterin-4α-carbinolamine dehydratase; DHPR, dihydrobiopterin reductase; TH, tyrosine hydroxylase; TPH, tryptophan hydroxylase; PAH, phenylalanine hydroxylase; AADC, aromatic l-amino acid decarboxylase.
Paper: Evaluation of the silkworm lemon mutant as an invertebrate animal model for human sepiapterin reductase deficiency. Guihua Jiang, et al. R Soc Open Sci. 2020 Mar;7(3):191888. PMC7137946, F1
Pathway figure: Biosynthesis and metabolic pathway of BH4
